Methionine Metabolism in Escherichia coli UM146
Subsystem of iUMN146_1321, a genome-scale metabolic model of Escherichia coli UM146. It holds 14 reactions and 13 genes.

- S-Adenosyl-L-homocysteine + H2O => Adenine + S-Ribosyl-L-homocysteine in the cytosol. S-adenosylhomocysteine nucleosidase (EC 3.2.2.9), encoded by UM146_23610.
- S-Ribosyl-L-homocysteine => 4,5-dihydroxy-2,3-pentanedione + L-Homocysteine in the cytosol. S-ribosylhomocysteine cleavage enzyme (EC 4.4.1.21), encoded by UM146_03140.
- 4,5-dihydroxy-2,3-pentanedione => (2R,4S)-2-methyl-2,4-dihydroxydihydrofuran-3-one in the cytosol. 4,5-dihydroxy-2,3-pentanedione cyclization (spontaneous), spontaneous (no gene).
- H2O + (2R,4S)-2-methyl-2,4-dihydroxydihydrofuran-3-one => (2R,4S)-2-methyl-2,3,3,4-tetrahydroxytetrahydrofuran in the cytosol. (2R,4S)-2-methyl-2,3,3,4-tetrahydroxytetrahydrofuran synthesis (spontaneous), spontaneous (no gene).
- 4,5-dihydroxy-2,3-pentanedione => H2O + 4-hydroxy-5-methyl-3(2H)-furanone in the cytosol. 4,5-dihydroxy-2,3-pentanedione cyclization (spontaneous), spontaneous (no gene).
- 5-Methyltetrahydrofolate + L-Homocysteine => H+ + L-Methionine + 5,6,7,8-Tetrahydrofolate in the cytosol. Methionine synthase (EC 2.1.1.13), encoded by metH or UM146_19280.
- ATP + H2O + L-Methionine => S-Adenosyl-L-methionine + Phosphate + Diphosphate in the cytosol. Methionine adenosyltransferase (EC 2.5.1.6), encoded by UM146_01805.
- Hydrogen peroxide + L-Methionine => H2O + L-Methionine Sulfoxide in the cytosol. Methionine oxidation (spontaneous), spontaneous (no gene).
- L-Methionine Sulfoxide + Reduced thioredoxin => H2O + L-Methionine + Oxidized thioredoxin in the cytosol. L-methionine-S-oxide reductase (EC 1.8.4.14, 1.8.4.13), encoded by (UM146_21375 and UM146_03805) or (UM146_21375 and trxA).
- Hydrogen peroxide + L-Methionine => H2O + L-methionine-R-sulfoxide in the cytosol. Methionine oxidation 2 (spontaneous), spontaneous (no gene).
- L-methionine-R-sulfoxide + Reduced thioredoxin => H2O + L-Methionine + Oxidized thioredoxin in the cytosol. L-methionine-R-sulfoxide reductase (EC 1.8.4.14), encoded by (UM146_08255 and UM146_03805) or (UM146_08255 and trxA).
- L-Homoserine + Succinyl-CoA => CoA + O-Succinyl-L-homoserine in the cytosol. Homoserine O-succinyltransferase (EC 2.3.1.46), encoded by UM146_20125.
- L-Cysteine + O-Succinyl-L-homoserine => L-Cystathionine + H+ + Succinate in the cytosol. O-succinylhomoserine lyase (L-cysteine) (EC 2.5.1.48), encoded by UM146_19935.
- L-Cystathionine + H2O => L-Homocysteine + Ammonium + Pyruvate in the cytosol. Cystathionine b-lyase (EC 4.4.1.8), encoded by UM146_09045 or UM146_01330.